WNT4 (Wnt family member 4)
Homo sapiens, CollecTRI2

Regulator class: transcription cofactor
Content: signed links from curated resources and from text mining of abstracts (ExTRI2); counts in brackets are statements of an increase or a decrease

Activated targets (66):
- AMH (anti-Mullerian hormone): ExTRI2; PMID 11990799
- AQP2 (aquaporin 2): ExTRI2 (2 up, 0 down); PMID 16140269
- ASCL1 (achaete-scute family bHLH transcription factor 1): ExTRI2; PMID 21280163
- AXIN2 (axin 2): ExTRI2 (2 up, 0 down); PMID 23370438, 28194187, 21256838, 16501043
- BCL2 (BCL2 apoptosis regulator): ExTRI2; PMID 36684653
- BCL2L1 (BCL2 like 1): ExTRI2; PMID 27323961
- BMP2 (bone morphogenetic protein 2): ExTRI2 (3 up, 0 down); PMID 37000005, 23560082
- BMP4 (bone morphogenetic protein 4): ExTRI2; PMID 23864860, 16546160
- CCL2 (C-C motif chemokine ligand 2): ExTRI2 (2 up, 0 down); PMID 32830537, 23370438
- CCL5 (C-C motif chemokine ligand 5): ExTRI2; PMID 23370438
- CCN5 (cellular communication network factor 5): ExTRI2; PMID 9843955
- CCND1 (cyclin D1): ExTRI2 (5 up, 0 down); PMID 32892998, 12707392, 27231895, 27323961, 16551644, 25901368
- CDH1 (cadherin 1): ExTRI2; PMID 23935527, 20106871, 21256838
- CSF1 (colony stimulating factor 1): ExTRI2; PMID 37839333
- CTNNB1 (catenin beta 1): ExTRI2 (7 up, 2 down); PMID 29248448, 10463574, 20454446, 23370438, 24964196, 30136190, 20106871, 25824139 and 5 more
- CXCL8 (C-X-C motif chemokine ligand 8): ExTRI2 (5 up, 1 down); PMID 23370438, 23463699, 36684653, 34799554
- CXCR2 (C-X-C motif chemokine receptor 2): ExTRI2 (2 up, 0 down); PMID 34799554
- CYP11B2 (cytochrome P450 family 11 subfamily B member 2): ExTRI2 (2 up, 0 down); PMID 16981135
- CYP21A2 (cytochrome P450 family 21 subfamily A member 2): ExTRI2; PMID 16981135
- DHH (desert hedgehog signaling molecule): ExTRI2; PMID 15581876
- DKK1 (dickkopf Wnt signaling pathway inhibitor 1): ExTRI2; PMID 23370438
- DLK1 (delta like non-canonical Notch ligand 1): ExTRI2; PMID 12399432
- FN1 (fibronectin 1): ExTRI2; PMID 23370438
- FOXN1 (forkhead box N1): ExTRI2 (4 up, 0 down); PMID 28740671, 24768153, 26397044
- FST (follistatin): ExTRI2 (2 up, 1 down); PMID 15162500, 21084449, 16452457, 16551644
- FUT9 (fucosyltransferase 9): ExTRI2 (2 up, 0 down); PMID 37674364
- FZD1 (frizzled class receptor 1): ExTRI2; PMID 21193738
- FZD2 (frizzled class receptor 2): ExTRI2; PMID 34911029
- FZD4 (frizzled class receptor 4): ExTRI2; PMID 34911029, 11861511
- FZD6 (frizzled class receptor 6): ExTRI2; PMID 27323961
- GSK3B (glycogen synthase kinase 3 beta): ExTRI2; PMID 28779169
- HOXC5 (homeobox C5): ExTRI2; PMID 21280163
- IGFBP1 (insulin like growth factor binding protein 1): ExTRI2; PMID 26848991
- IL7 (interleukin 7): ExTRI2; PMID 24768153
- IRX3 (iroquois homeobox 3): ExTRI2 (2 up, 0 down); PMID 6550758, 20106871
- IRX5 (iroquois homeobox 5): ExTRI2; PMID 6550758
- ITGA2 (integrin subunit alpha 2): ExTRI2; PMID 30136190
- ITGAV (integrin subunit alpha V): ExTRI2; PMID 30136190
- JUN (Jun proto-oncogene, AP-1 transcription factor subunit): ExTRI2; PMID 31175162
- LHX1 (LIM homeobox 1): ExTRI2 (2 up, 0 down); PMID 16049111
- LRP6 (LDL receptor related protein 6): ExTRI2; PMID 34911029
- MMP7 (matrix metallopeptidase 7): ExTRI2; PMID 15149334, 25901368
- MMP9 (matrix metallopeptidase 9): ExTRI2; PMID 23370438
- MTOR (mechanistic target of rapamycin kinase): ExTRI2; PMID 6554768
- MUSK (muscle associated receptor tyrosine kinase): ExTRI2; PMID 22253844
- MYC (MYC proto-oncogene, bHLH transcription factor): ExTRI2 (2 up, 0 down); PMID 32892998, 27323961
- MYF5 (myogenic factor 5): ExTRI2; PMID 9753670
- MYOD1 (myogenic differentiation 1): ExTRI2; PMID 9753670
- NEUROD1 (neuronal differentiation 1): ExTRI2; PMID 21280163
- NPPC (natriuretic peptide C): ExTRI2 (3 up, 0 down); PMID 12475749
- NR0B1 (nuclear receptor subfamily 0 group B member 1): ExTRI2 (5 up, 0 down); PMID 11283799, 12554773, 11990799
- PAX6 (paired box 6): ExTRI2; PMID 21280163
- POU1F1 (POU class 1 homeobox 1): ExTRI2; PMID 18351662
- PRL (prolactin): ExTRI2; PMID 26848991
- PTK2B (protein tyrosine kinase 2 beta): ExTRI2; PMID 32892998
- RAC1 (Rac family small GTPase 1): ExTRI2 (2 up, 0 down); PMID 21541287, 35965500
- RHOA (ras homolog family member A): ExTRI2; PMID 35137408, 31495781
- RUNX1 (RUNX family transcription factor 1): ExTRI2 (2 up, 0 down); PMID 28436029, 25645944
- SALL1 (spalt like transcription factor 1): ExTRI2; PMID 21336811
- SEMA3A (semaphorin 3A): ExTRI2; PMID 15604101
- SFRP2 (secreted frizzled related protein 2): ExTRI2; PMID 9853965
- SOST (sclerostin): ExTRI2; PMID 31235257
- TNFSF11 (TNF superfamily member 11): ExTRI2; PMID 31235257
- VEGFA (vascular endothelial growth factor A): ExTRI2 (2 up, 0 down); PMID 23370438
- WNT16 (Wnt family member 16): ExTRI2; PMID 19878558
- WNT2 (Wnt family member 2): ExTRI2; PMID 34911029

Repressed targets (37):
- ESR1 (estrogen receptor 1): ExTRI2 (0 up, 2 down); PMID 32749219, 36448532
- STRA8 (stimulated by retinoic acid 8): ExTRI2; PMID 20106871
- CYP26B1 (cytochrome P450 family 26 subfamily B member 1): ExTRI2 (0 up, 2 down); PMID 20106871
- YAP1 (Yes1 associated transcriptional regulator): ExTRI2; PMID 31495781
- MYL3 (myosin light chain 3): ExTRI2; PMID 25172430
- TNF (tumor necrosis factor): ExTRI2; PMID 36684653
- LRP2 (LDL receptor related protein 2): ExTRI2 (1 up, 1 down); PMID 21926402, 31548351
- NANOG (Nanog homeobox): ExTRI2; PMID 21280163
- CDKN1A (cyclin dependent kinase inhibitor 1A): ExTRI2; PMID 27650553, 27231895
- MYL2 (myosin light chain 2): ExTRI2; PMID 25172430
- HSD3B1 (hydroxy-delta-5-steroid dehydrogenase, 3 beta- and steroid delta-isomerase 1): ExTRI2; PMID 15932923
- HSD17B3 (hydroxysteroid 17-beta dehydrogenase 3): ExTRI2; PMID 15932923
- IL1B (interleukin 1 beta): ExTRI2; PMID 36684653
- WNT5A (Wnt family member 5A): ExTRI2; PMID 26848991
- IL6 (interleukin 6): ExTRI2 (1 up, 1 down); PMID 36684653, 23370438
- SOX9 (SRY-box transcription factor 9): ExTRI2 (1 up, 3 down); PMID 16700629, 37155872, 36448532, 15581876, 19875493
- SMOC2 (SPARC related modular calcium binding 2): ExTRI2; PMID 19842175
- FGF9 (fibroblast growth factor 9): ExTRI2 (0 up, 2 down); PMID 16700629, 22705479
- NR5A1 (nuclear receptor subfamily 5 group A member 1): ExTRI2; PMID 12949260
- CASP3 (caspase 3): ExTRI2; PMID 36684653
- PLIN2 (perilipin 2): ExTRI2; PMID 20502698
- CUBN (cubilin): ExTRI2; PMID 21926402
- CYP11A1 (cytochrome P450 family 11 subfamily A member 1): ExTRI2; PMID 15932923, 20371632
- HSD17B1 (hydroxysteroid 17-beta dehydrogenase 1): ExTRI2; PMID 15932923
- NR2F1 (nuclear receptor subfamily 2 group F member 1): ExTRI2; PMID 35471456
- ACTA1 (actin alpha 1, skeletal muscle): ExTRI2 (1 up, 4 down); PMID 31776823, 33889572, 16546160
- MYH7 (myosin heavy chain 7): ExTRI2; PMID 25172430
- CDK1 (cyclin dependent kinase 1): ExTRI2; PMID 31175162
- COL9A1 (collagen type IX alpha 1 chain): ExTRI2 (0 up, 2 down); PMID 28643469
- SRY (sex determining region Y): ExTRI2; PMID 31116734
- BAX (BCL2 associated X, apoptosis regulator): ExTRI2; PMID 36684653
- ALDH1A2 (aldehyde dehydrogenase 1 family member A2): ExTRI2; PMID 32258025
- CYP17A1 (cytochrome P450 family 17 subfamily A member 1): ExTRI2 (1 up, 1 down); PMID 15932923, 16981135, 12399432
- PPARG (peroxisome proliferator activated receptor gamma): ExTRI2 (0 up, 2 down); PMID 20502698, 24981738
- MSTN (myostatin): ExTRI2 (0 up, 3 down); PMID 21248078
- INHBB (inhibin subunit beta B): ExTRI2 (0 up, 5 down); PMID 20454446, 16452457, 6550758
- POU5F1 (POU class 5 homeobox 1): ExTRI2; PMID 21280163

Targets with no sign in the literature, given a positive sign by the database's default rules (17):
- ADAMTS18 (ADAM metallopeptidase with thrombospondin type 1 motif 18): ExTRI2; PMID 32218432
- AKT1 (AKT serine/threonine kinase 1): ExTRI2; PMID 6554768
- AXIN1 (axin 1): ExTRI2; PMID 29248448
- BGLAP (bone gamma-carboxyglutamate protein): ExTRI2; PMID 31235257
- CCN2 (cellular communication network factor 2): ExTRI2; PMID 21549744
- CYP19A1 (cytochrome P450 family 19 subfamily A member 1): ExTRI2; PMID 20371632
- FOXO1 (forkhead box O1): ExTRI2; PMID 23142810
- LEF1 (lymphoid enhancer binding factor 1): ExTRI2; PMID 28194187, 16501043
- MCL1 (MCL1 apoptosis regulator, BCL2 family member): ExTRI2; PMID 33053661
- MMP2 (matrix metallopeptidase 2): ExTRI2; PMID 23370438
- PARD6B (par-6 family cell polarity regulator beta): ExTRI2; PMID 23935527
- PHLDA2 (pleckstrin homology like domain family A member 2): ExTRI2; PMID 25645944
- PTTG1 (PTTG1 regulator of sister chromatid separation, securin): ExTRI2; PMID 37727504
- RUNX2 (RUNX family transcription factor 2): ExTRI2; PMID 31235257
- SP7 (Sp7 transcription factor): ExTRI2; PMID 31235257
- STAR (steroidogenic acute regulatory protein): ExTRI2; PMID 20371632, 12949260
- STAT1 (signal transducer and activator of transcription 1): ExTRI2; PMID 38112643
